Septin7 (MGI:MGI:1335094)
GO-CAM causal activity model. Organism: Mus musculus.

Annotated activities:
- Septin7 acts causally upstream of or within pseudopodium retraction (occurs in helper T cell) [PMID 22232702]
- Septin7 acts causally upstream of or within dendritic spine morphogenesis (occurs in brain) [PMID 24113571]
- Septin7 acts causally upstream of or within mitotic cytokinesis (occurs in fibroblast) [PMID 25122120]
- Septin7 acts causally upstream of or within collateral sprouting (occurs in brain) [PMID 24113571]
- Septin7 acts causally upstream of or within cortical cytoskeleton organization (occurs in helper T cell) [PMID 22232702]
- Septin7 acts causally upstream of or within dendritic spine morphogenesis (occurs in cerebral cortex neuron) [PMID 24113571]
- Septin7 acts causally upstream of or within collateral sprouting (occurs in cerebral cortex neuron) [PMID 24113571]
- Septin7 has protein binding; input Hdac6; occurs in brain; occurs in cerebral cortex neuron [PMID 24113571]
- Septin7 has protein binding; input Septin2 [PMID 11739749]
- Septin7 has protein binding; input Septin11; occurs in cerebral cortex neuron [PMID 24113571]
- Septin7 has protein binding; input Septin5; occurs in cerebral cortex neuron [PMID 24113571]
- Septin7 has protein binding; input Mapk6 [PMID 22508986]
- Septin7 has protein binding; input Septin6; occurs in cerebral cortex neuron [PMID 24113571]
- Septin7 has protein binding; input Septin5 [PMID 11739749]
Other statements:
- Septin7 (located in axon terminus (part of neuron; part of brain)) [PMID 11064363]
- Septin7 (located in cell body (part of cerebral cortex neuron)) [PMID 24113571]
- Septin7 (located in cell cortex (part of brain; part of neuron)) [PMID 11064363]
- Septin7 (located in neuron projection (part of cerebral cortex neuron)) [PMID 24113571]
- Septin7 (located in septin cytoskeleton) [PMID 22508986]
- Septin7 (located in septin filament array (part of helper T cell)) [PMID 22232702]
- Septin7 (located in septin ring (part of helper T cell)) [PMID 22232702]
- Septin7 (located in synapse) [PMID 11739749]
- Septin7 (part of protein-containing complex) [PMID 22508986]
- Septin7 (part of septin complex (part of helper T cell)) [PMID 22232702]